Curated chemical-gene interactions, Comparative Toxicogenomics Database
Organism: Salmo salar

Effects on cell and tissue processes:
- [Dichlorodiphenyl Dichloroethylene affects regulation of cellular amino acid metabolic process] which results in increased abundance of the compound, in Hepatocytes, Cells, Cultured (PMID 29148584)

Compound: Creatinine (MeSH D003404)
